Curated chemical-gene interactions, Comparative Toxicogenomics Database
Organism: organism not stated

The compound results in decreased expression of:
- CDK2 (PMID 10623466)

The compound results in increased expression of mRNA:
- CDKN1B (PMID 10623466)

The compound results in increased expression of protein:
- CDKN1B (PMID 10623466)

The compound analog results in decreased activity of protein:
- TYR (PMID 20476840)

Interactions in context:
- Dactinomycin inhibits the reaction [the compound results in increased expression of CDKN1B mRNA] (PMID 10623466)

Effects on cell and tissue processes:
- the compound affects cell cycle (PMID 18058236)
- the compound affects cell cycle, in Neuroglia, Cell Line, Tumor (PMID 16685452)
- the compound results in decreased cell cycle (PMID 10623466, 1903691, 2153561)
- the compound inhibits the reaction [Peroxynitrous Acid results in increased cell death], in Astrocytes (PMID 12112374)

Compound: Mimosine (MeSH D008898)
